Sodium-coupled monocarboxylate transporter 2 (gene SLC5A12, UniProt A7MBD8, BMDBP02275)

Organism: Bos taurus
Type: enzyme
General function: Amino acid transport and metabolism
Specific function: Acts as an electroneutral and low-affinity sodium (Na(+))-dependent sodium-coupled solute transporter. Catalyzes the transport across the plasma membrane of many monocarboxylates such as lactate, pyruvate, nicotinate, propionate, butyrate and beta-D-hydroxybutyrate. May be responsible for the first step of reabsorption of monocarboxylates from the lumen of the proximal tubule of the kidney and the small intestine. May play also a role in monocarboxylates transport in the retina. Mediates electroneutral uptake of lactate, with a stoichiometry of 2 Na(+) for each lactate (By similarity).

Pathways:
Thyroid Hormone Synthesis (SMP0087269)

Associated metabolites:
Sodium